Coenzyme F0 biosynthesis in Methanosarcina mazei (strain ATCC BAA-159 / DSM 3647 / Goe1 / Go1 / JCM 11833 / OCM 88) (Methanosarcina frisia)

Class: Cofactor biosynthesis

Member: 7,8-didemethyl-8-hydroxy-5-deazariboflavin synthase, gene cofG (MM_2494), UniProt Q8PU55, EC 4.3.1.32
  5-amino-5-(4-hydroxybenzyl)-6-(D-ribitylimino)-5,6-dihydrouracil + S-adenosyl-L-methionine = 7,8-didemethyl-8-hydroxy-5-deazariboflavin + 5'-deoxyadenosine + L-methionine + NH4(+) + H(+) [RHEA:55204]
  Cofactors: [4Fe-4S] cluster
  Evidence for the pathway: by sequence model
Member: 5-amino-6-(D-ribitylamino)uracil--L-tyrosine 4-hydroxyphenyl transferase 1, gene cofH1 (MM_2495), UniProt Q8PU54, EC 2.5.1.147
  5-amino-6-(D-ribitylamino)uracil + L-tyrosine + S-adenosyl-L-methionine = 5-amino-5-(4-hydroxybenzyl)-6-(D-ribitylimino)-5,6-dihydrouracil + 2-iminoacetate + 5'-deoxyadenosine + L-methionine + H(+) [RHEA:55200]
  Cofactors: [4Fe-4S] cluster
  Function: Catalyzes the radical-mediated synthesis of 5-amino-5-(4-hydroxybenzyl)-6-(D-ribitylimino)-5,6-dihydrouracil from 5-amino-6-(D-ribitylamino)uracil and L-tyrosine.
  Evidence for the pathway: by sequence model
Member: 5-amino-6-(D-ribitylamino)uracil--L-tyrosine 4-hydroxyphenyl transferase 2, gene cofH2 (MM_2496), UniProt Q8PU53, EC 2.5.1.147
  5-amino-6-(D-ribitylamino)uracil + L-tyrosine + S-adenosyl-L-methionine = 5-amino-5-(4-hydroxybenzyl)-6-(D-ribitylimino)-5,6-dihydrouracil + 2-iminoacetate + 5'-deoxyadenosine + L-methionine + H(+) [RHEA:55200]
  Cofactors: [4Fe-4S] cluster
  Function: Catalyzes the radical-mediated synthesis of 5-amino-5-(4-hydroxybenzyl)-6-(D-ribitylimino)-5,6-dihydrouracil from 5-amino-6-(D-ribitylamino)uracil and L-tyrosine.
  Evidence for the pathway: by sequence model
